Regulatory R-loops as effectors of gene expression and genome stability
Regulatory R-loops as effectors of gene expression and genome stability. Christof Niehrs, et al. Nat Rev Mol Cell Biol. ;21(3):167-178. PMC7116639, F5

a. RNA–DNA hybrids at DNA double-stranded breaks (DSBs) may form from transcription stalling within a gene (not shown); from de novo transcription from a free 3´end at the break site, as in the case of damage induced long noncoding RNA (dilncRNA); or alternatively a pre-existing transcript may associate with the newly resected strand in trans. The hybrid attracts BRCA1 and eventually other repair factors (BRCA2, PALB2, XPG (not shown)). The hybrid is then removed by either senataxin, RNase H1, RNase H2 or DDX1 or DDX1 to allow RAD51 loading and homologous recombination (HR). b. At short telomeres, the accumulation of telomere repeat-containing RNA (TERRA) R-loops promotes repair through RAD51-mediated homology-dependent repair. It is uncertain whether TERRA can form R-loops in trans at short telomeres, and the R-loop removal pathway has not been identified c. The post-replicative formation of R-loops at centromeres leads to replication protein A (RPA)-dependent recruitment of the kinase ATR. ATR catalyses multiple phosphorylation events and stimulates Aurora B activity, which promotes accurate microtubule attachment to kinetochores and chromosome segregation. Pol II, RNA polymerase II.

Candidate Homo sapiens genes, from OCR of the figure and alias matching: RAD51, BRCA1, BRCA2, PALB2, RAD52, RNASEH1, DDX1, ATR
Candidate Mus musculus genes, from OCR of the figure and alias matching: Rad51, Brca1, Brca2, Palb2, Rad52, H1, Rnaseh1, H2, Ddx1, Atr
